A KEGG ortholog group

Diseases:
Retinitis pigmentosa (H00527)
Enhanced S-cone syndrome (H02075)

Functional classification:
KEGG Orthology (KO) > Brite Hierarchies > Protein families: genetic information processing > Transcription factors
Transcription factors > Eukaryotic type > Basic leucine zipper (bZIP) > AP-1(-like) components, Maf

This ortholog is neural retina-specific leucine zipper protein.
KEGG ortholog K09038
Symbol: NRL

Genes in model organisms:
Homo sapiens (human): NRL
Mus musculus (house mouse): Nrl
Rattus norvegicus (rat): Nrl

References:
Swaroop A et al. A conserved retina-specific gene encodes a basic motif/leucine zipper domain. Proc Natl Acad Sci U S A 89:266-70 (1992) PMID:1729696
Kanda A et al. Retinopathy mutations in the bZIP protein NRL alter phosphorylation and transcriptional activity. Hum Mutat 28:589-98 (2007) doi:10.1002/humu.20488
